Pathway figure: Proposed biosynthetic pathway for the diazo chlorinated meroterpenoids 6–8 and their relation to the chlorinated dihydroquinones such as 4 and 5
Paper: Formation of the Pyridazine Natural Product Azamerone Involves the Biosynthetic Rearrangement of an Aryl Diazoketone. Jaclyn M. Winter, et al. Angew Chem Int Ed Engl. 2009;48(4):767-770. PMC3517086, S1

Caption: Proposed biosynthetic pathway for the diazo chlorinated meroterpenoids 6–8[] and their relation to the chlorinated dihydroquinones such as 4 and 5. A summation of the two [1,2-13C2]acetate labeling patterns are shown in black (bold lines and dots signify double and single enrichments, respectively). Enrichment from L-[methyl-13C]methionine is shown as a dashed line, and enrichment from [15N]nitrite or [15N]nitrate is shown in bold font.
